Regulator: NUP107 (nucleoporin 107)
Species: Homo sapiens
Database: CollecTRI2
Regulator class: candidate transcription cofactor
Content: signed links from curated resources and from text mining of abstracts (ExTRI2); counts in brackets are statements of an increase or a decrease

Activated targets (3):
- FOS (Fos proto-oncogene, AP-1 transcription factor subunit): ExTRI2; PMID 20833136
- CHEK1 (checkpoint kinase 1): ExTRI2; PMID 25695197
- BCL2 (BCL2 apoptosis regulator): ExTRI2; PMID 31487736

Targets with no sign in the literature, given a positive sign by the database's default rules (2):
- CMTR2 (cap methyltransferase 2): ExTRI2; PMID 18046452
- NXF1 (nuclear RNA export factor 1): ExTRI2; PMID 18046452
